Network: ALG2 deficiency in N-glycan precursor biosynthesis
KEGG network element N00663, Homo sapiens
Type: Variant

## Definition
P-Dol -- ALG7 >> (ALG13+ALG14) >> ALG1 >> ALG2*

## Steps
1) P-Dol (Dolichyl phosphate) is processed by ALG7 (DPAGT1), then (ALG13+ALG14), then ALG1.
2) The mutant ALG2* fails to act on the product of ALG1.

## Variants
  85365v1  ALG2 deficiency

## Metabolites
  Dolichyl phosphate (C00110)

## Genes
  ALG7; dolichyl-phosphate N-acetylglucosaminephosphotransferase 1 (GeneID 1798)
  ALG13; UDP-N-acetylglucosaminyltransferase subunit (GeneID 79868)
  ALG14; UDP-N-acetylglucosaminyltransferase subunit (GeneID 199857)
  ALG1; chitobiosyldiphosphodolichol beta-mannosyltransferase (GeneID 56052)
  ALG2; alpha-1,3/1,6-mannosyltransferase (GeneID 85365)

## Network maps
  N-Glycan biosynthesis (nt06015)

## Pathways
  N-Glycan biosynthesis (hsa00510)

## Diseases
  Congenital disorders of glycosylation type I (H00118)

## References
  Thiel C et al. A new type of congenital disorders of glycosylation (CDG-Ii) provides new insights into the early steps of dolichol-linked oligosaccharide biosynthesis. J Biol Chem 278:22498-505 (2003) doi:10.1074/jbc.M302850200
